GNAS: innate immunity interactions
Curated in InnateDB. Organism: Homo sapiens.

GNAS interacts with TTC1 (physical association). anti tag coimmunoprecipitation, kidney cell line, PMID 12748287; coimmunoprecipitation, PMID 12748287